Candidate Homo sapiens genes, from OCR of the figure and alias matching: SHH, PTCH1, SMO, GLI1, SUFU

Caption: Ursolic acid activates 786-O cell autophagy by inhibiting the hedgehog signaling pathway.
Paper: Inhibitory Effect of Ursolic Acid on Proliferation and Migration of Renal Carcinoma Cells and Its Mechanism. Xiao Lyu, et al. Comput Intell Neurosci. 2022;2022:1529132. PMC9095352, F7
Pathway figure: Inhibitory Effect of Ursolic Acid on Proliferation and Migration of Renal Carcinoma Cells and Its Mechanism
